EGFR pathway (Qiagen Pathway Central) shown as an interacting network for samples with maximal (top) or minimal (bottom) PAL in colorectal cancer (left) vs normal colon (right)
Human blood serum can donor-specifically antagonize effects of EGFR-targeted drugs on squamous carcinoma cell growth. Dmitry Kamashev, et al. Heliyon. 2021 Mar;7(3):e06394. PMC7966997, Figure S3

EGFR pathway (Qiagen Pathway Central) shown as an interacting network for samples with maximal (top) or minimal (bottom) PAL in colorectal cancer (left) vs normal colon (right). Green/red arrows indicate activation/inhibition interactions, respectively. The color depth of transcript nodes reflects the extent of node activation (logarithms of the expression fold change for each node, the reference is the geometric average between expression levels in all samples in the respective groups). Visualized using Oncobox software.
